MNXR197112: RXN-8278.c

Reaction: myo-inositol (MNXM1105941) + galactopinitol B (MNXM731459) = alpha-D-galactosyl-(1->3)-1D-myo-inositol (MNXM1371206) + 5D-5-O-methyl-chiro-inositol (MNXM733659)
Mass and charge balanced.
EC numbers: 2.4.1.-

The same reaction in each source database:
- ModelSEED rxn24745 (RXN-8278.c): Galactinol + D-Pinitol = L-Inositol + O-alpha-D-galactopyranosyl-(1->2)-3-O-methyl-chiro-inositol
